adenine and adenosine salvage III

Organism: Homo sapiens
Source: HumanCyc (Pathway Commons 12) PWY-6609

Adenosine nucleotides can be synthesized de novo. In that route AMP (AMP) is synthesized via IMP (IMP) and adenylosucc, which is converted to AMP by the action of asl-monomer (see pwy-6126). Note that the free base adenine or the ribonucleoside adenosine are not produced via the de novo pathway. Many organisms can also recycle adenosine nucleotides by a combination of degradation and salvage pathways. The degradation pathways are responsible for the conversion of the nucleotides to the nucleoside (adenosine) and free base form (adenine), and further degradation to compounds that can be catabolized to basic building blocks (for example, see adenosine nucleotides degradation II). The distinction between nucleoside degradation and recycling is not always straight forward. This pathway shares several steps with the pathway adenosine nucleotides degradation II. However, this salvage pathway starts with adenine (which is often transported into the organism) and ends with IMP, leading to biosynthesis of nucleotides, while the degradation pathway starts with the nucleotide form (AMP) and ends with urate, which in most organisms is degraded further. A key enzyme in this pathway is adenosine deaminase, which converts adenosine to inosine. This has been shown to be the main form of adenosine degradation by the fungi tax-36642 (PMID 7551735) and tax-293373 (PMID 15812856).
Evidence (PubMed): 11337031

Steps in order:

Reaction 1: adenosine + phosphate ↔ alpha-D-ribose-1-phosphate + adenine
Inputs: phosphate + adenosine
Outputs: adenine + alpha-D-ribose-1-phosphate
Reversible.
Takes place in: cytosol
EC 2.4.2.1
Leads to: step 2

Reaction 2: adenosine + H2O → ammonia + inosine
Inputs: H2O + adenosine
Outputs: ammonia + inosine
Takes place in: cytosol
Catalyst: tRNA-specific adenosine deaminase-like protein 3 (ADAT3) | Adenosine deaminase (ADA); inhibited by 2'-deoxycoformycin; inhibited by EHNA (EC 3.5.4.4)
The reaction catalyzed by the human enzyme is considered to be physiologically irreversible in the left to right direction (in (PMID 12381379) and in (PMID 6947796)). This has also been stated for the purified bovine (PMID 10704207) and recombinant murine (PMID 9622483) enzymes.
Where:
  EHNA = 3,4,5-triethoxy-N-(1H-1,2,4-triazol-5-yl)benzamide
Evidence (PubMed): 6947796, 12381379
Leads to: step 3

Reaction 3: inosine + phosphate ↔ alpha-D-ribose-1-phosphate + hypoxanthine
Inputs: inosine + phosphate
Outputs: hypoxanthine + alpha-D-ribose-1-phosphate
Reversible.
Takes place in: cytosol
Catalyst: PNP (EC 2.4.2.1)
This enzyme catalyzes cleavage of the glycosidic bond of purine ribonucleosides (and also of purine deoxyribonucleosides) in the presence of phosphate which acts as a second substrate, producing the purine base and alpha-D-ribose-1-phosphate. This phosphorolysis is reversible with the natural substrates of the enzyme (reviewed in (PMID 11337031)). Unlike the prokaryotic enzyme, adenosine is not a natural substrate for mammalian purine nucleoside phosphorylase (in (PMID 12180982)). xanthosine has been shown to be a substrate for phosphorolysis by mammalian purine nucleoside phosphorylase, but it had a higher Km than guanosine at the pHs tested (PMID 12180982) and reviewed in (PMID 15218545).
Where:
  PNP = complex of 2 purine nucleoside phosphorylase subunit (PNP)
Evidence (PubMed): 114517
Leads to: step 4

Reaction 4: 5-phospho-alpha-D-ribose 1-diphosphate + hypoxanthine → IMP + diphosphate
Inputs: hypoxanthine + 5-phospho-alpha-D-ribose 1-diphosphate
Outputs: diphosphate + IMP
Takes place in: cytosol
Catalyst: HGPRT (HPRT1) [cytoplasm] | HGPRT with cofactor Mg2+ (EC 2.4.2.8)
Hypoxanthine-guanine phosphoribosyltransferase catalyzes the Mg2+-dependent synthesis of IMP and GMP by addition of the 6-oxopurine bases hypoxanthine, or guanine, respectively to the 1-β position of 5-phospho-alpha-D-ribose 1-diphosphate. In this sequential reaction, 5-phospho-alpha-D-ribose 1-diphosphate binds to the free enzyme before the purine base. Following covalent coupling, diphosphate is released before the purine nucleoside monophosphate (in (PMID 15990111)). The detailed sequential kinetic mechanism has been studied in both the forward (favored) and reverse directions using the human recombinant enzyme. Product release is the rate-limiting catalytic step (PMID 9132023). The purified human brain enzyme had Km values for hypoxanthine and 5-phospho-alpha-D-ribose 1-diphosphate of 50 μM and 111 μM, respectively. GMP and IMP competitively inhibited with respect to 5-phospho-alpha-D-ribose 1-diphosphate, but not hypoxanthine (PMID 3091416). Unpurified recombinant enzyme expressed in Escherichia coli was compared with unpurified enzyme from erythrocytes and lymphoblasts. The Km values for guanine were similar, but those for 5-phospho-alpha-D-ribose 1-diphosphate differed significantly in the case of the erythrocyte enzyme, possibly due to oxidation of the preparation (PMID 2223882).
Where:
  HGPRT = complex of 4 HGPRT (HPRT1)
Evidence (PubMed): 9132023, 6093778

Members (4): ADA, ADAT3, HPRT1, PNP